SNORD116-11 (Homo sapiens): relations recorded in Comparative Toxicogenomics Database

SNORD116-11 is affected by Lactic Acid [PMID 30851411]; benzo[a]pyrene [PMID 27901495]; dioxygen [PMID 24236059]; sodium arsenite [PMID 22714537].